PRP6 (SGD:S000000259)
Organism: Saccharomyces cerevisiae S288C
Type: Gene Ontology causal activity model

Annotated activities:
- PRP6 has no recorded biological process [no data found: GO_REF:0000015]
Other statements:
- PRP6 (part of U4/U6 x U5 tri-snRNP complex) [direct assay: PMID 10377396]